ADE6 (SGD:S000003293)
GO-CAM causal activity model. Organism: Saccharomyces cerevisiae S288C.

Annotated activities:
- ADE6 acts in purine nucleotide biosynthetic process [mutant phenotype: PMID 1743513]
- ADE6 has phosphoribosylformylglycinamidine synthase activity [mutant phenotype: PMID 9331966]
Other statements:
- ADE6 (located in cytoplasm) [high throughput direct assay: PMID 14562095]